# 5530400C23Rik
Organism: Mus musculus

Receptors in cell-cell communication lists:
1. Grpr (Gastrin-releasing peptide receptor): listed by Cain 2020, Yuzwa 2016
2. Brs3 (Bombesin receptor subtype-3): listed by Cain 2020
3. Nmbr (Neuromedin-B receptor): listed by Cain 2020